RHEA:85631: 4-hydroxyafricanol + reduced [NADPH--hemoprotein reductase] + O2 = 4-oxoafricanol + oxidized [NADPH--hemoprotein reductase] + 2 H2O + H(+)

Left side:
- 4-hydroxyafricanol: CHEBI:234487; formula C15H26O2, charge 0; SMILES C[C@H]1C(O)C[C@H]2[C@]3(C)C[C@@H]3CC(C)(C)C[C@@]12O
- reduced [NADPH--hemoprotein reductase]: GENERIC:11964; reactive part FMNH2 (CHEBI:57618)
- O2 [dioxygen]: CHEBI:15379; formula O2, charge 0; SMILES O=O
Right side:
- 4-oxoafricanol: CHEBI:234488; formula C15H24O2, charge 0; SMILES C[C@H]1C(=O)C[C@H]2[C@]3(C)C[C@@H]3CC(C)(C)C[C@@]12O
- oxidized [NADPH--hemoprotein reductase]: GENERIC:11965; reactive part FMN (CHEBI:58210)
- H(+) [hydron]: CHEBI:15378; formula H, charge 1; SMILES [H+]
- 2 x H2O [water]: CHEBI:15377; formula H2O, charge 0; SMILES O
Reaction SMILES (left to right): [H][C@@]12CC(C)(C)C[C@@]3(O)[C@@H](C)C(O)C[C@@]3([H])[C@]1(C)C2.CC1=C(C)C=C2C(=C1)NC1=C(NC(=O)NC1=O)N2C[C@H](O)[C@H](O)[C@H](O)COP(=O)([O-])[O-].O=O>>[H][C@@]12CC(C)(C)C[C@@]3(O)[C@@H](C)C(=O)C[C@@]3([H])[C@]1(C)C2.CC1=C(C)C=C2C(=C1)/N=C1/C(=O)[N-]C(=O)N=C1N2C[C@H](O)[C@H](O)[C@H](O)COP(=O)([O-])[O-].[H]O[H].[H]O[H].[H+]
Status: approved, chemically balanced.

Enzymes curated in Swiss-Prot (1 proteins, 1 organisms):
- Amphichorda felina (Entomopathogenic fungus) (Beauveria felina): Cytochrome P450 monooxygenase ifeB (P9WEE8; physiological direction left-to-right; experimental; PMID:39915105)

Literature: PMID:39915105
